alpha-Hydroxy fatty acid (cpd12660) in ModelSEED biochemistry

formula C3H4O3R, charge -1, mass 89.0

KEGG C05102

Formed in:
- O2 + Carboxylic acid + Reduced flavoprotein <=> H2O + Oxidized flavoprotein + alpha-Hydroxy fatty acid (rxn06596, EC 1.14.14.1)
- O2 + Reduced flavoprotein + Fatty acid <=> H2O + Oxidized flavoprotein + alpha-Hydroxy fatty acid (rxn39445)